Arginine and proline metabolism in Escherichia coli str. K-12 substr. MG1655
Subsystem of iAF1260b, a genome-scale metabolic model of Escherichia coli str. K-12 substr. MG1655. It holds 44 reactions and 39 genes.
The model file names no subsystems; reactions are grouped by the subsystem or pathway that their identifiers have in BiGG, VMH, KEGG or MetaCyc, so a group may be only a fragment of its pathway.

- L-Arginine + H+ -> Agmatine + CO2 in the periplasm. Arginine decarboxylase (EC 4.1.1.19), encoded by speA [b2938].
- H2O + L-Prolinylglycine -> Glycine + L-Proline in the cytosol. Aminopeptidase (pro-gly), encoded by pepN [b0932] or pepD [b0237] or pepA [b4260] or pepB [b2523].
- FAD + L-Proline -> 1-Pyrroline-5-carboxylate + FADH2 + H+ in the cytosol. Proline dehydrogenase (EC 1.5.-.-, 1.5.99.8), encoded by putA [b1014].
- 1-Pyrroline-5-carboxylate + 2 H2O + NAD+ -> L-Glutamate + H+ + NADH in the cytosol. 1-pyrroline-5-carboxylate dehydrogenase (EC 1.5.1.12, 1.2.1.88), encoded by putA [b1014].
- Acetyl-CoA + L-Glutamate -> N-Acetyl-L-glutamate + CoA + H+ in the cytosol. N-acetylglutamate synthase (EC 2.3.1.1), encoded by argA [b2818].
- N-Acetyl-L-glutamate + ATP -> N-Acetyl-L-glutamyl 5-phosphate + ADP in the cytosol. Acetylglutamate kinase (EC 2.7.2.8), encoded by argB [b3959].
- N-Acetyl-L-glutamate 5-semialdehyde + NADP+ + Phosphate <-> N-Acetyl-L-glutamyl 5-phosphate + H+ + NADPH in the cytosol. N-acetyl-g-glutamyl-phosphate reductase (EC 1.2.1.38), encoded by argC [b3958].
- N2-Acetyl-L-ornithine + 2-Oxoglutarate <-> N-Acetyl-L-glutamate 5-semialdehyde + L-Glutamate in the cytosol. Acetylornithine transaminase (EC 2.6.1.11), encoded by astC [b1748] or argD [b3359].
- N-Acetyl-L-glutamate 5-semialdehyde + H2O -> Acetate + L-Glutamate 5-semialdehyde in the cytosol. N-acetylornithine deacetylase, encoded by argE [b3957].
- L-Glutamate 5-semialdehyde -> 1-Pyrroline-5-carboxylate + H2O + H+ in the cytosol. L-glutamate 5-semialdehyde dehydratase (spontaneous), spontaneous (no gene).
- 1-Pyrroline-5-carboxylate + 2 H+ + NADPH -> NADP+ + L-Proline in the cytosol. Pyrroline-5-carboxylate reductase (EC 1.5.1.2), encoded by proC [b0386].
- ATP + L-Glutamate -> ADP + L-Glutamate 5-phosphate in the cytosol. Glutamate 5-kinase (EC 2.7.2.11), encoded by proB [b0242].
- L-Glutamate 5-phosphate + H+ + NADPH -> L-Glutamate 5-semialdehyde + NADP+ + Phosphate in the cytosol. Glutamate-5-semialdehyde dehydrogenase (EC 1.2.1.41), encoded by proA [b0243].
- 2-keto-4-methylthiobutyrate + L-Glutamate -> 2-Oxoglutarate + L-Methionine in the cytosol. 2-keto-4-methylthiobutyrate transamination (EC 2.6.1.57, 2.6.1.5), no gene assigned.
- 4-Aminobutanoate + 2-Oxoglutarate -> L-Glutamate + Succinic semialdehyde in the cytosol. 4-aminobutyrate transaminase (EC 2.6.1.19), encoded by puuE [b1302] or gabT [b2662].
- H2O + NAD+ + Succinic semialdehyde -> 2 H+ + NADH + Succinate in the cytosol. Succinate-semialdehyde dehydrogenase (NAD) (EC 1.2.1.16, 1.2.1.24), no gene assigned.
- H2O + NADP+ + Succinic semialdehyde -> 2 H+ + NADPH + Succinate in the cytosol. Succinate-semialdehyde dehydrogenase (NADP) (EC 1.2.1.79, 1.2.1.16), encoded by gabD [b2661].
- 2-Oxoglutarate + Putrescine -> 4-Aminobutanal + L-Glutamate in the cytosol. Putrescine Transaminase (EC 2.6.1.29, 2.6.1.82), encoded by patA [b3073].
- 4-Aminobutanal + H2O + NAD+ -> 4-Aminobutanoate + 2 H+ + NADH in the cytosol. Aminobutyraldehyde dehydrogenase (EC 1.2.1.19, 1.2.1.3, 1.2.1.-), encoded by patD [b1444].
- 2-Oxoglutarate + N2-Succinyl-L-ornithine -> L-Glutamate + N2-Succinyl-L-glutamate 5-semialdehyde in the cytosol. Succinylornithine transaminase (EC 2.6.1.81), encoded by astC [b1748].
- H2O + NAD+ + N2-Succinyl-L-glutamate 5-semialdehyde -> 2 H+ + NADH + N2-Succinyl-L-glutamate in the cytosol. Succinylglutamic semialdehyde dehydrogenase (EC 1.2.1.71), encoded by astD [b1746].
- H2O + N2-Succinyl-L-glutamate -> L-Glutamate + Succinate in the cytosol. Succinylglutamate desuccinylase (EC 3.5.1.96), encoded by astE [b1744].
- N2-Acetyl-L-ornithine + H2O -> Acetate + Ornithine in the cytosol. Acetylornithine deacetylase (EC 3.5.1.16, 3.5.1.14), encoded by argE [b3957].
- Carbamoyl phosphate + Ornithine <-> L-Citrulline + H+ + Phosphate in the cytosol. Ornithine carbamoyltransferase (EC 2.1.3.3), encoded by argI [b4254] or argF [b0273].
- L-Aspartate + ATP + L-Citrulline -> AMP + N(omega)-(L-Arginino)succinate + H+ + Diphosphate in the cytosol. Argininosuccinate synthase (EC 6.3.4.5), encoded by argG [b3172].
- N(omega)-(L-Arginino)succinate <-> L-Arginine + Fumarate in the cytosol. Argininosuccinate lyase (EC 4.3.2.1), encoded by argH [b3960].
- L-Arginine + H+ -> Agmatine + CO2 in the cytosol. Arginine decarboxylase (EC 4.1.1.19), encoded by adiA [b4117].
- Agmatine + H2O -> Putrescine + Urea in the cytosol. Agmatinase (EC 3.5.3.11), encoded by speB [b2937].
- S-Adenosylmethioninamine + Putrescine -> 5-Methylthioadenosine + H+ + Spermidine in the cytosol. Spermidine synthase (EC 2.5.1.16), encoded by speE [b0121].
- 5-Methylthioadenosine + H2O -> 5-Methylthio-D-ribose + Adenine in the cytosol. Methylthioadenosine nucleosidase (EC 3.2.2.9, 3.2.2.16), encoded by mtn [b0159].
- 5-Methylthio-D-ribose + ATP -> 5-Methylthio-5-deoxy-D-ribose 1-phosphate + ADP + H+ in the cytosol. 5-methylthioribose kinase (EC 2.7.1.100), no gene assigned.
- 5-Methylthio-5-deoxy-D-ribose 1-phosphate <-> 5-Methylthio-5-deoxy-D-ribulose 1-phosphate in the cytosol. 5-methylthioribose-1-phosphate isomerase (EC 5.3.1.23), no gene assigned.
- 5-Methylthio-5-deoxy-D-ribulose 1-phosphate -> 2,3-diketo-5-methylthio-1-phosphopentane + H2O in the cytosol. 5-Methylthio-5-deoxy-D-ribulose 1-phosphate dehydratase (EC 4.2.1.109), no gene assigned.
- 2,3-diketo-5-methylthio-1-phosphopentane + H2O + O2 -> 2-keto-4-methylthiobutyrate + Formate + 2 H+ + Phosphate in the cytosol. 2,3-diketo-5-methylthio-1-phosphopentane degradation reaction, no gene assigned.
- 2,3-diketo-5-methylthio-1-phosphopentane + 3 H2O + 2 NAD+ -> 2-keto-4-methylthiobutyrate + Formate + 4 H+ + 2 NADH + Phosphate in the cytosol. 2,3-diketo-5-methylthio-1-phosphopentane degradation reaction, no gene assigned.
- ATP + Reduced glutathione + Spermidine -> ADP + Glutathionylspermidine + H+ + Phosphate in the cytosol. Glutathionylspermidine synthetase (EC 6.3.1.8, 6.3.1.9), encoded by gss [b2988].
- Glutathionylspermidine + H2O -> Reduced glutathione + Spermidine in the cytosol. Glutathionylspermidine amidase (EC 3.5.1.-, 3.5.1.78), encoded by gss [b2988].
- Acetyl-CoA + Spermidine -> N1-Acetylspermidine + CoA + H+ in the cytosol. Spermidine acetyltransferase (EC 2.3.1.57), encoded by speG [b1584].
- Acetyl-CoA + Spermidine -> CoA + H+ + N8-Acetylspermidine in the cytosol. Spermidine acetyltransferase (N8) (EC 2.6.1.29, 2.3.1.57), encoded by speG [b1584].
- L-Arginine + Succinyl-CoA -> CoA + H+ + N2-Succinyl-L-arginine in the cytosol. Arginine succinyltransferase (EC 2.3.1.109), encoded by astA [b1747].
- 2 H2O + 2 H+ + N2-Succinyl-L-arginine -> CO2 + 2 Ammonium + N2-Succinyl-L-ornithine in the cytosol. Succinylarginine dihydrolase (EC 3.5.3.23), encoded by astB [b1745].
- H+ + Ornithine -> CO2 + Putrescine in the cytosol. Ornithine Decarboxylase (EC 4.1.1.17), encoded by speF [b0693] or speC [b2965].
- 2 ATP + L-Glutamine + H2O + Bicarbonate -> 2 ADP + Carbamoyl phosphate + L-Glutamate + 2 H+ + Phosphate in the cytosol. Carbamoyl-phosphate synthase (glutamine-hydrolysing) (EC 6.3.5.5), encoded by carB [b0033] and carA [b0032].
- S-Adenosyl-L-methionine + H+ -> S-Adenosylmethioninamine + CO2 in the cytosol. Adenosylmethionine decarboxylase (EC 4.1.1.50), encoded by speD [b0120].